MNXR122781: RXN-9365.c

Reaction: diphosphate (MNXM11) + CO2 (MNXM13) + 2-demethylmenaquinol-13 (MNXM8526) = H(+) (MNXM1) + 1,4-dihydroxy-2-naphthoate (MNXM552) + all-trans-tridecaprenyl diphosphate (MNXM738364)
Mass and charge balanced.
Compounds:
- diphosphate (MNXM11; chebi:33019), HO7P2, charge -3, SMILES [H]OP(=O)([O-])OP(=O)([O-])[O-]
- CO2 (MNXM13; chebi:16526), CO2, charge 0, SMILES O=C=O
- 2-demethylmenaquinol-13 (MNXM8526; chebi:84553), C75H112O2, charge 0, SMILES CC(C)=CCC/C(C)=C/CC/C(C)=C/CC/C(C)=C/CC/C(C)=C/CC/C(C)=C/CC/C(C)=C/CC/C(C)=C/CC/C(C)=C/CC/C(C)=C/CC/C(C)=C/CC/C(C)=C/CC/C(C)=C/CC1=CC(O)=C2C=CC=CC2=C1O
- H(+) (MNXM1; mnx:PROTON), H, charge 1, SMILES [H+]
- 1,4-dihydroxy-2-naphthoate (MNXM552; chebi:11173), C11H7O4, charge -1, SMILES O=C([O-])C1=C(O)C2=C(C=CC=C2)C(O)=C1
- all-trans-tridecaprenyl diphosphate (MNXM738364; chebi:84603), C65H105O7P2, charge -3, SMILES CC(C)=CCC/C(C)=C/CC/C(C)=C/CC/C(C)=C/CC/C(C)=C/CC/C(C)=C/CC/C(C)=C/CC/C(C)=C/CC/C(C)=C/CC/C(C)=C/CC/C(C)=C/CC/C(C)=C/CC/C(C)=C/COP(=O)([O-])OP(=O)([O-])[O-]
EC numbers: 2.5.1.74 (1,4-dihydroxy-2-naphthoate polyprenyltransferase)

The same reaction in each source database:
- MetaCyc RXN-9365: all-trans-tridecaprenyl diphosphate + 1,4-dihydroxy-2-naphthoate + H+ => demethylmenaquinol-13 + diphosphate + CO2
- Rhea 44820: all-trans-tridecaprenyl diphosphate + 1,4-dihydroxy-2-naphthoate + H(+) = 2-demethylmenaquinol-13 + CO2 + diphosphate
- ModelSEED rxn21349 (RXN-9365.c): 1-4-Dihydroxy-2-naphthoate + all-trans-tridecaprenyl diphosphate = CO2 + PPi + DMKH2-13
